# The small hydrophilic YodL domain/protein (YodL) Family (TC 8.A.42)

Transporter Classification Database family. Class 8: Accessory Factors Involved in Transport; subclass 8.A: Auxiliary transport proteins. 6 transport systems.

8.A.42.1.1  Small cytoplasmic YodL protein of 104 aas. The yodL gene is adjacent to yodM and probably in the same operon. YodM is a phsophatidic acid phosphatase. The YodL domain is sandwiched in between the two 3 TMS NicO domains in proteins with TC#s 2.A.113.1.1 - 2.A.113.1.3 but is absent in TC#s 2.A.113.1.4-6 which however are very sequence similar to TC#s 2.A.111.1-3 in the NicO domains. These NicO domains may correspond to TMSs 2-4 and 6-8 in the 8 TMS homologues of NiCoT family members (TC#s 1.A.52.1.1 - 4), but these two families of porters are very divergent in sequence.
Example: YodL of Bacillus subtilis [Firmicutes]
Protein: yodL (O30472) - Uncharacterized protein YodL - Bacillus subtilis (strain 168)

8.A.42.1.2  YodL homologue, YokX of 105 aas
Example: YokX of Bacillus pumilus [Firmicutes]
Protein: A8FE88 - Bacillus pumilus

8.A.42.1.3  putative DNA primase of 109 aas
Example: Putative primase of Ruminococcus albus [Firmicutes]
Protein: E6UK93 - Hominimerdicola alba

8.A.42.1.4  YodL homologue of 107 aas
Example: YodL homologue of Bacillus megaterium [Firmicutes]
Protein: D5DPT8 - Priestia megaterium

8.A.42.1.5  YodL homologue of 116 aas
Example: YodL homologue of Anoxybacillus flavithermus [Firmicutes]
Protein: R4G5U4 - Anoxybacillus flavithermus

8.A.42.1.6  Uncharaterized protein of 356 aas with an N-terminal YodL domain
Example: UP of Butyrivibrio crossotus [Firmicutes]
Protein: R5LHN3 - Eshraghiella crossota